# Hemoglobin subunit gamma-1 (gene HBG1, UniProt P69891, HMDBP01627, locus 11p15.5); also called Gamma-1-globin, Hb F Agamma, Hemoglobin gamma-1 chain, Hemoglobin gamma-A chain

Organism: Homo sapiens
General function: Involved in iron ion binding
Specific function: Gamma chains make up the fetal hemoglobin F, in combination with alpha chains
Domains: Globin (PF00042)

## Associated metabolites
Heme

## Gene Ontology
Component: hemoglobin complex; macromolecular complex; protein complex
Function: heme binding; cation binding; metal ion binding; binding; transition metal ion binding; iron ion binding; ion binding; oxygen binding
Process: establishment of localization; transport; oxygen transport; gas transport

## References
PMID 15489334, PMID 7438203, PMID 7332928, PMID 7690768, PMID 11514664, PMID 5554303, PMID 2454900, PMID 2417989, PMID 6186637, PMID 6199326, PMID 2419280, PMID 2411679, PMID 4455303, PMID 2467893, PMID 6038320, PMID 6163752, PMID 6197997, PMID 5491586, PMID 1703137, PMID 6175602, PMID 4765089, PMID 7928382, PMID 2581920, PMID 6183236, PMID 808940, PMID 6188719, PMID 6019034, PMID 1138921, PMID 1802881, PMID 2448269, PMID 2448268, PMID 6198905